Cholesterol (part 2 of 3)
Homo sapiens, Comparative Toxicogenomics Database, MeSH D002784

- [Clozapine results in increased activity of HMGCR protein] which results in increased abundance of Cholesterol (PMID 16027736)
- [Haloperidol results in increased activity of HMGCR protein] which results in increased abundance of Cholesterol (PMID 16027736)
- LDLR gene mutant form promotes the reaction [[25-hydroxycholesterol co-treated with Cholesterol] results in decreased activity of HMGCR protein] (PMID 12477733)
- [Cholesterol co-treated with Lipopolysaccharides] results in increased expression of IL1B protein (PMID 26296894)
- IRS1 gene polymorphism affects the abundance of Cholesterol (PMID 10591678)
- Cholesterol inhibits the reaction [arachidonyl dopamine results in increased expression of KRT19 mRNA] (PMID 33393692)
- LCAT protein results in increased acylation of Cholesterol (PMID 4847537)
- LDLR gene mutant form results in increased susceptibility to [25-hydroxycholesterol co-treated with Cholesterol] (PMID 12477733)
- LDLR protein results in increased uptake of Cholesterol (PMID 16477808)
- Cholesterol inhibits the reaction [Betaine results in decreased stability of MARCHF6 protein] (PMID 30545937)
- Cholesterol inhibits the reaction [Glycerol results in decreased stability of MARCHF6 protein] (PMID 30545937)
- Cholesterol inhibits the reaction [MARCHF6 protein results in increased ubiquitination of and results in increased degradation of MARCHF6 protein] (PMID 30545937)
- MARCHF6 promotes the reaction [Cholesterol results in increased degradation of SQLE protein] (PMID 30545937)
- MIR125A mRNA results in decreased export of Cholesterol (PMID 33952798)
- [Resveratrol results in decreased expression of MSR1 protein] which results in decreased uptake of Cholesterol (PMID 20372816)
- MVK protein mutant form results in decreased chemical synthesis of Cholesterol (PMID 24073415)
- NPC1 protein results in increased secretion of Cholesterol (PMID 16174794)
- Progesterone inhibits the reaction [NPC1 protein results in increased secretion of Cholesterol] (PMID 16174794)
- [25-hydroxycholesterol binds to and results in increased activity of NR1H3 protein] which results in increased transport of Cholesterol (PMID 12595494)
- [9-deoxy-delta-9-prostaglandin D2 binds to and results in increased activity of PPARG protein] promotes the reaction [[25-hydroxycholesterol binds to and results in increased activity of NR1H3 protein] which results in increased transport of Cholesterol] (PMID 12595494)
- [Bezafibrate binds to and results in increased activity of PPARA protein] promotes the reaction [[25-hydroxycholesterol binds to and results in increased activity of NR1H3 protein] which results in increased transport of Cholesterol] (PMID 12595494)
- [Cholesterol co-treated with Ozone] results in increased lipidation of NR1H3 protein (PMID 27703007)
- jasplakinolide inhibits the reaction [Cholesterol deficiency results in decreased activity of P2RX1 protein] (PMID 21757694)
- PON1 protein results in decreased chemical synthesis of Cholesterol (PMID 12615663)
- PON1 protein results in increased export of Cholesterol (PMID 16229851, 16331452)
- Cholesterol inhibits the reaction [cerivastatin promotes the reaction [Bezafibrate results in increased activity of [PPARA protein binds to RXRA protein]]] (PMID 11779144)
- [2-chloro-5-nitrobenzanilide binds to and results in decreased activity of PPARG protein] inhibits the reaction [Resveratrol results in decreased abundance of Cholesterol] (PMID 20372816)
- Pravastatin inhibits the reaction [[Troglitazone binds to and results in increased activity of PPARG protein] which results in increased abundance of Cholesterol] (PMID 12044893)
- [Troglitazone binds to and results in increased activity of PPARG protein] which results in decreased abundance of Cholesterol (PMID 16946405)
- [[Troglitazone binds to and results in increased activity of PPARG protein] which results in decreased expression of SREBF2 protein] which results in decreased abundance of Cholesterol (PMID 16946405)
- [Troglitazone binds to and results in increased activity of PPARG protein] which results in increased abundance of Cholesterol (PMID 12044893)
- Cholesterol inhibits the reaction [Simvastatin affects the localization of and results in decreased activity of RAC1 protein] (PMID 21334995)
- [methyl-beta-cyclodextrin results in decreased abundance of Cholesterol] inhibits the reaction [Polystyrenes inhibits the reaction [TNF protein affects the localization of RELA protein]] (PMID 23274767)
- Cholesterol inhibits the reaction [Hydroxymethylglutaryl-CoA Reductase Inhibitors results in decreased degradation of SQLE protein] (PMID 30545937)
- [25-hydroxycholesterol co-treated with Cholesterol] results in decreased cleavage of SREBF1 protein (PMID 27324795)
- [25-hydroxycholesterol co-treated with Cholesterol] results in decreased cleavage of SREBF2 protein (PMID 27324795)
- betadex inhibits the reaction [SREBF2 protein results in increased abundance of Cholesterol] (PMID 33677747)
- SREBF2 promotes the reaction [bisphenol A results in increased import of Cholesterol] (PMID 28057006)
- SREBF2 protein affects the reaction [Lipopolysaccharides results in increased abundance of Cholesterol] (PMID 33677747)
- SREBF2 protein results in increased abundance of Cholesterol (PMID 33677747)
- STAR protein affects the transport of Cholesterol (PMID 15819722)
- STAR protein results in increased transport of Cholesterol (PMID 19900470)
- TMEM97 protein affects the metabolism of Cholesterol (PMID 18070364)
- UBE2I protein inhibits the reaction [Lipopolysaccharides results in increased abundance of Cholesterol] (PMID 33677747)
- VDR gene SNP affects the abundance of Cholesterol (PMID 25498546)
- Cholesterol inhibits the reaction [arachidonyl dopamine results in decreased expression of VIM mRNA] (PMID 33393692)
- Cholesterol inhibits the reaction [arachidonyl dopamine results in decreased expression of ZEB1 mRNA] (PMID 33393692)
- Cholesterol inhibits the reaction [arachidonyl dopamine results in decreased expression of ZEB2 mRNA] (PMID 33393692)

Effects on cell and tissue processes:
- [geraniol affects acetate metabolic process] which results in decreased chemical synthesis of Cholesterol, in Hep G2 Cells (PMID 23668785)
- Cholesterol results in increased activation of protein kinase B activity, in Hep G2 Cells (PMID 28275691)
- CYP7A1 mRNA inhibits the reaction [Cholesterol results in increased activation of protein kinase B activity], in Hep G2 Cells (PMID 28275691)
- Cholesterol inhibits the reaction [methyl-beta-cyclodextrin inhibits the reaction [Ursodeoxycholic Acid results in increased apoptotic process]], in Stomach, Cell Line, Tumor (PMID 21362627)
- Cholesterol results in decreased autophagosome-lysosome fusion, in Hep G2 Cells (PMID 28275691)
- Cholesterol inhibits the reaction [pyrene results in increased calcium ion import], in Microvessels, Endothelial Cells, Cell Line, Intracellular Space (PMID 30248327)
- Cholesterol affects the reaction [Lovastatin affects cell cycle], in HL-60 Cells (PMID 11470239)
- Cholesterol inhibits the reaction [[capivasertib co-treated with Chloroquine] results in increased cell death], in Urinary Bladder, Cell Line, Tumor (PMID 26853465)
- Cholesterol inhibits the reaction [Chloroquine results in increased cell death], in Urinary Bladder, Cell Line, Tumor (PMID 26853465)
- Cholesterol inhibits the reaction [[vistusertib co-treated with Chloroquine] results in increased cell death], in Urinary Bladder, Cell Line, Tumor (PMID 26853465)
- Cholesterol inhibits the reaction [monomethylarsonous acid results in decreased cell population proliferation], in Skin, Fibroblasts, Cell Line, Tumor (PMID 24625837)
- Cholesterol inhibits the reaction [monomethylarsonous acid results in decreased cell population proliferation], in HEK293 Cells (PMID 24625837)
- Cholesterol inhibits the reaction [monomethylarsonous acid results in decreased cell population proliferation], in Skin, Fibroblasts, Cell Line (PMID 24625837)
- Cholesterol inhibits the reaction [Simvastatin results in increased cell population proliferation], in Bile Ducts, Epithelial Cells, Cell Line, Tumor (PMID 21334995)
- Lovastatin inhibits the reaction [[Potassium Dichromate results in decreased cell population proliferation] which results in increased abundance of Cholesterol], in HEK293 Cells (PMID 23718831)
- Lovastatin inhibits the reaction [[Potassium Dichromate results in decreased cell population proliferation] which results in increased abundance of Cholesterol], in Skin, Fibroblasts, Cell Line (PMID 23718831)
- [Potassium Dichromate results in decreased cell population proliferation] which results in increased abundance of Cholesterol, in HEK293 Cells (PMID 23718831)
- [Potassium Dichromate results in decreased cell population proliferation] which results in increased abundance of Cholesterol, in Skin, Fibroblasts, Cell Line (PMID 23718831)
- [APOE protein affects the susceptibility to Cholesterol] which affects cholesterol biosynthetic process, in Plasma (PMID 21601209)
- [Aripiprazole results in decreased cholesterol biosynthetic process] which results in decreased abundance of Cholesterol, in Fibroblasts, Cells, Cultured (PMID 29698737)
- [Aripiprazole results in decreased cholesterol biosynthetic process] which results in decreased abundance of Cholesterol, in A549 Cells (PMID 29698737)
- [brexpiprazole results in decreased cholesterol biosynthetic process] which results in decreased abundance of Cholesterol, in Fibroblasts, Cells, Cultured (PMID 29698737)
- Salicylic Acid affects the reaction [[APOE protein affects the susceptibility to Cholesterol] which affects cholesterol biosynthetic process], in Plasma (PMID 21601209)
- [trans-1,4-Bis(2-chlorobenzaminomethyl)cyclohexane Dihydrochloride results in decreased cholesterol biosynthetic process] which results in decreased abundance of Cholesterol, in Fibroblasts, Cells, Cultured (PMID 29698737)
- [trans-1,4-Bis(2-chlorobenzaminomethyl)cyclohexane Dihydrochloride results in decreased cholesterol biosynthetic process] which results in decreased abundance of Cholesterol, in A549 Cells (PMID 29698737)
- [Cyclosporine affects cholesterol efflux] which results in increased secretion of Cholesterol, in Liver, Cell Line, Tumor, Extracellular Fluid (PMID 32253466)
- [perfluorooctane sulfonic acid affects cholesterol efflux] which results in increased secretion of Cholesterol, in Liver, Cell Line, Tumor, Extracellular Fluid (PMID 32253466)
- 2-(2-amino-3-methoxyphenyl)-4H-1-benzopyran-4-one inhibits the reaction [[Tretinoin results in decreased cholesterol homeostasis] which results in increased abundance of Cholesterol], in Hepatocytes, Cell Line, Tumor (PMID 30709899)
- [[Acrolein co-treated with methacrylaldehyde co-treated with Ozone] affects cholesterol homeostasis] which results in decreased abundance of Cholesterol, in Lung, Epithelial Cells, Cells, Cultured (PMID 32845096)
- AICA ribonucleotide inhibits the reaction [[Oleic Acid affects cholesterol homeostasis] which results in increased abundance of Cholesterol], in Hep G2 Cells (PMID 24286368)
- Bezafibrate inhibits the reaction [[Fatty Acids, Nonesterified affects cholesterol homeostasis] which results in increased abundance of Cholesterol], in Hep G2 Cells (PMID 28554169)
- [Calcifediol affects cholesterol homeostasis] which results in increased abundance of Cholesterol, in Serum (PMID 24401716)
- cordycepin inhibits the reaction [[Oleic Acid affects cholesterol homeostasis] which results in increased abundance of Cholesterol], in Hep G2 Cells (PMID 24286368)
- Dizocilpine Maleate inhibits the reaction [[Sodium Glutamate results in decreased cholesterol homeostasis] which results in decreased abundance of Cholesterol], in Neural Stem Cells, Cell Line, Tumor (PMID 31981724)
- dorsomorphin inhibits the reaction [cordycepin inhibits the reaction [[Oleic Acid affects cholesterol homeostasis] which results in increased abundance of Cholesterol]], in Hep G2 Cells (PMID 24286368)
- [[Endocrine Disruptors results in increased abundance of 2,2',4,4',5-brominated diphenyl ether] which affects cholesterol homeostasis] which results in increased abundance of Cholesterol, in Blood (PMID 34425642)
- [[Endocrine Disruptors results in increased abundance of 2,2',4,4'-tetrabromodiphenyl ether] which affects cholesterol homeostasis] which results in increased abundance of Cholesterol, in Blood (PMID 34425642)
- [[Endocrine Disruptors results in increased abundance of mono-benzyl phthalate] which affects cholesterol homeostasis] which results in decreased abundance of Cholesterol, in Blood (PMID 34425642)
- [[Endocrine Disruptors results in increased abundance of monobutyl phthalate] which affects cholesterol homeostasis] which results in decreased abundance of Cholesterol, in Blood (PMID 34425642)
- [[Endocrine Disruptors results in increased abundance of tribromodiphenyl ether 28] which affects cholesterol homeostasis] which results in increased abundance of Cholesterol, in Blood (PMID 34425642)
- [Fatty Acids, Nonesterified affects cholesterol homeostasis] which results in increased abundance of Cholesterol, in Hep G2 Cells (PMID 28554169)
- Fenofibrate inhibits the reaction [[[Tretinoin co-treated with Arsenic Trioxide] results in decreased cholesterol homeostasis] which results in increased abundance of Cholesterol], in Serum (PMID 32929351)
- [Fenofibrate results in increased cholesterol homeostasis] which results in decreased abundance of Cholesterol, in Serum (PMID 32929351)
- neohesperidin inhibits the reaction [[Fatty Acids, Nonesterified affects cholesterol homeostasis] which results in increased abundance of Cholesterol], in Hep G2 Cells (PMID 28554169)
- [ochratoxin A results in decreased cholesterol homeostasis] which results in decreased abundance of Cholesterol, in Kidney Tubules, Proximal, Epithelial Cells, Cell Line, Transformed, Membrane Microdomains (PMID 34101318)
- [Oleic Acid affects cholesterol homeostasis] which results in increased abundance of Cholesterol, in Hep G2 Cells (PMID 24286368)
- [perfluoroheptanesulfonic acid affects cholesterol homeostasis] which results in increased abundance of Cholesterol, in Serum (PMID 36174755)
- [perfluorohexanesulfonic acid affects cholesterol homeostasis] which results in increased abundance of Cholesterol, in Serum (PMID 36174755)
- [perfluorooctane sulfonic acid affects cholesterol homeostasis] which results in increased abundance of Cholesterol, in Serum (PMID 36174755)
- [perfluorooctanoic acid affects cholesterol homeostasis] which results in increased abundance of Cholesterol, in Serum (PMID 36174755)
- pyrazolanthrone inhibits the reaction [[Tretinoin results in decreased cholesterol homeostasis] which results in increased abundance of Cholesterol], in Hepatocytes, Cell Line, Tumor (PMID 30709899)
- [Sodium Glutamate results in decreased cholesterol homeostasis] which results in decreased abundance of Cholesterol, in Neural Stem Cells, Cell Line, Tumor (PMID 31981724)
- [Tobacco Smoke Pollution results in decreased cholesterol homeostasis] which results in increased abundance of Cholesterol, in Blood (PMID 29459183)
- [[Tretinoin co-treated with Arsenic Trioxide co-treated with Fenofibrate] results in increased cholesterol homeostasis] which results in decreased abundance of Cholesterol, in Serum (PMID 32929351)
- [[Tretinoin co-treated with Arsenic Trioxide] results in decreased cholesterol homeostasis] which results in increased abundance of Cholesterol, in Serum (PMID 32929351)
- [Tretinoin results in decreased cholesterol homeostasis] which results in increased abundance of Cholesterol, in Hepatocytes, Cell Line, Tumor (PMID 30709899)
- [tributyl phosphate results in decreased cholesterol homeostasis] which results in increased abundance of Cholesterol, in Hep G2 Cells (PMID 30966736)
- [triparacresyl phosphate results in decreased cholesterol homeostasis] which results in increased abundance of Cholesterol, in Hep G2 Cells (PMID 30966736)
- [triphenyl phosphate results in decreased cholesterol homeostasis] which results in increased abundance of Cholesterol, in Hep G2 Cells (PMID 30966736)
- [tris(1,3-dichloro-2-propyl)phosphate results in decreased cholesterol homeostasis] which results in increased abundance of Cholesterol, in Hep G2 Cells (PMID 30966736)
- [1,3-dichloro-2-propanol affects cholesterol metabolic process] which results in increased abundance of Cholesterol, in Hep G2 Cells (PMID 33581215)
- [2-((6-chloro-1,1,2,2,3,3,4,4,5,5,6,6-dodecafluorohexyl)oxy)-1,1,2,2-tetrafluoroethanesulfonic acid affects cholesterol metabolic process] which affects the abundance of Cholesterol, in Serum (PMID 33993001)
- 3-methyladenine promotes the reaction [[1,3-dichloro-2-propanol affects cholesterol metabolic process] which results in increased abundance of Cholesterol], in Hep G2 Cells (PMID 33581215)
- 5-methyltetrahydrofolate inhibits the reaction [[Palmitic Acid affects cholesterol metabolic process] which results in increased abundance of Cholesterol], in Hep G2 Cells, Intracellular Space (PMID 26400185)
- Acetylcysteine inhibits the reaction [[Valproic Acid affects cholesterol metabolic process] which results in increased abundance of Cholesterol], in Hepatocytes, Cell Line (PMID 33007364)
- [[Acrolein co-treated with methacrylaldehyde co-treated with alpha-pinene co-treated with Ozone] affects cholesterol metabolic process] which results in decreased abundance of Cholesterol, in Lung, Cell Line (PMID 32699268)
- Agmatine inhibits the reaction [[Palmitic Acid affects cholesterol metabolic process] which results in increased abundance of Cholesterol], in Microvessels, Endothelial Cells, Cell Line (PMID 35747990)
- [[Air Pollutants results in increased abundance of [Acrolein co-treated with methacrylaldehyde co-treated with alpha-pinene co-treated with Ozone]] which affects cholesterol metabolic process] which results in decreased abundance of Cholesterol, in Lung, Cell Line (PMID 32699268)
- [arachidonyl dopamine affects cholesterol metabolic process] which results in decreased abundance of Cholesterol, in Breast, Cell Line, Tumor (PMID 33393692)
- [argan oil affects cholesterol metabolic process] which affects the abundance of Cholesterol, in Plasma (PMID 29130532)
- Ascorbic Acid inhibits the reaction [[Valproic Acid affects cholesterol metabolic process] which results in increased abundance of Cholesterol], in Hepatocytes, Cell Line (PMID 33007364)
- Benzo(a)pyrene inhibits the reaction [Estradiol inhibits the reaction [[Oleic Acid affects cholesterol metabolic process] which results in increased abundance of Cholesterol]], in Hep G2 Cells (PMID 31730885)
- [Biological Factors affects cholesterol metabolic process] which results in increased abundance of Cholesterol, in Hep G2 Cells (PMID 32739440)
- [brexpiprazole affects cholesterol metabolic process] which results in decreased abundance of Cholesterol, in HCT116 Cells (PMID 37347510)
- [brexpiprazole affects cholesterol metabolic process] which results in decreased abundance of Cholesterol, in Colon, Cell Line, Tumor (PMID 37347510)
- Chloroquine promotes the reaction [[1,3-dichloro-2-propanol affects cholesterol metabolic process] which results in increased abundance of Cholesterol], in Hep G2 Cells (PMID 33581215)
- [Cholesterol co-treated with LDLR protein] inhibits the reaction [[Dexamethasone affects cholesterol metabolic process] which results in increased secretion of Cholesterol], in Hep G2 Cells (PMID 32234517)
- [Clavulanic Acid affects cholesterol metabolic process] which results in decreased abundance of Cholesterol, in Hepatocytes, Cells, Cultured (PMID 34767876)
- [Dexamethasone affects cholesterol metabolic process] which results in increased abundance of Cholesterol, in Hep G2 Cells, Intracellular Space (PMID 32234517)
- [Dexamethasone affects cholesterol metabolic process] which results in increased secretion of Cholesterol, in Hep G2 Cells (PMID 32234517)
- [Dibutyl Phthalate affects cholesterol metabolic process] which results in increased abundance of Cholesterol, in THP-1 Cells, Macrophages (PMID 32417575)
- Diosgenin inhibits the reaction [MTOR protein promotes the reaction [[[Oleic Acid co-treated with Palmitic Acid] affects cholesterol metabolic process] which results in increased abundance of Cholesterol]], in Hep G2 Cells (PMID 39536891)
- Diosgenin inhibits the reaction [[[Oleic Acid co-treated with Palmitic Acid] affects cholesterol metabolic process] which results in increased abundance of Cholesterol], in Hep G2 Cells (PMID 39536891)
- Ditiocarb inhibits the reaction [YY1 protein inhibits the reaction [jujuboside A inhibits the reaction [[[Fatty Acids, Nonesterified co-treated with Glucose] affects cholesterol metabolic process] which results in increased abundance of Cholesterol]]], in Hep G2 Cells (PMID 39059604)
- dorsomorphin inhibits the reaction [Agmatine inhibits the reaction [[Palmitic Acid affects cholesterol metabolic process] which results in increased abundance of Cholesterol]], in Microvessels, Endothelial Cells, Cell Line (PMID 35747990)
- Estradiol inhibits the reaction [[Oleic Acid affects cholesterol metabolic process] which results in increased abundance of Cholesterol], in Hep G2 Cells (PMID 31730885)
- [Ethanol affects cholesterol metabolic process] which results in increased abundance of Cholesterol, in Hepatocytes, Cell Line, Transformed (PMID 34474091)
- [[Fatty Acids, Nonesterified co-treated with Glucose] affects cholesterol metabolic process] which results in increased abundance of Cholesterol, in Hep G2 Cells (PMID 39059604)
- [FDFT1 protein affects cholesterol metabolic process] which affects the abundance of Cholesterol, in Lung, Cell Line (PMID 32699268)
- ferrostatin-1 inhibits the reaction [[Valproic Acid affects cholesterol metabolic process] which results in increased abundance of Cholesterol], in Hep G2 Cells (PMID 39147356)
- [[geraniol co-treated with Simvastatin] affects cholesterol metabolic process] which results in decreased abundance of Cholesterol, in Hep G2 Cells (PMID 21735455)
- ginkgolide B inhibits the reaction [[[Palmitic Acid co-treated with Oleic Acid] affects cholesterol metabolic process] which results in increased abundance of Cholesterol], in Hep G2 Cells (PMID 32976958)
- [gypenoside affects cholesterol metabolic process] which results in decreased abundance of Cholesterol, in Hepatocytes, Cell Line, Transformed (PMID 37604220)
- [gypenoside affects cholesterol metabolic process] which results in decreased abundance of Cholesterol, in Liver, Cell Line, Tumor (PMID 37604220)
- jujuboside A inhibits the reaction [[[Fatty Acids, Nonesterified co-treated with Glucose] affects cholesterol metabolic process] which results in increased abundance of Cholesterol], in Hep G2 Cells (PMID 39059604)
- [LDLR protein co-treated with Cholesterol] promotes the reaction [[Dexamethasone affects cholesterol metabolic process] which results in increased abundance of Cholesterol], in Hep G2 Cells, Intracellular Space (PMID 32234517)
- Lovastatin inhibits the reaction [[Biological Factors affects cholesterol metabolic process] which results in increased abundance of Cholesterol], in Hep G2 Cells (PMID 32739440)
- Metformin inhibits the reaction [[Oleic Acid affects cholesterol metabolic process] which results in increased abundance of Cholesterol], in Hep G2 Cells (PMID 36592823)
- MIR148A mRNA affects the reaction [[Dexamethasone affects cholesterol metabolic process] which results in increased secretion of Cholesterol], in Hep G2 Cells (PMID 32234517)
- [MIR148A mRNA co-treated with Cholesterol] affects the reaction [[Dexamethasone affects cholesterol metabolic process] which results in increased abundance of Cholesterol], in Hep G2 Cells, Intracellular Space (PMID 32234517)
- [MIR200C mRNA affects cholesterol metabolic process] which affects the abundance of Cholesterol, in THP-1 Cells, Macrophages (PMID 32417575)
- MIR200C mRNA affects the reaction [[Dibutyl Phthalate affects cholesterol metabolic process] which results in increased abundance of Cholesterol], in THP-1 Cells, Macrophages (PMID 32417575)
- MTOR protein inhibits the reaction [Diosgenin inhibits the reaction [[[Oleic Acid co-treated with Palmitic Acid] affects cholesterol metabolic process] which results in increased abundance of Cholesterol]], in Hep G2 Cells (PMID 39536891)
- MTOR protein promotes the reaction [[[Oleic Acid co-treated with Palmitic Acid] affects cholesterol metabolic process] which results in increased abundance of Cholesterol], in Hep G2 Cells (PMID 39536891)
- [Oleic Acid affects cholesterol metabolic process] which results in increased abundance of Cholesterol, in Hep G2 Cells (PMID 31730885, 36592823)
- [Oleic Acid affects cholesterol metabolic process] which results in increased abundance of Cholesterol, in Hepatocytes, Cell Line (PMID 36529352)
